CR3 triggers the Syk/calcineurin/NFATc pathway upon engagement by PGL-I-producing mycobacteria to rewire the innate response
CR3 Engaged by PGL-I Triggers Syk-Calcineurin-NFATc to Rewire the Innate Immune Response in Leprosy. Émilie Doz-Deblauwe, et al. Front Immunol. 2019;10:2913. PMC6928039, Figure 7

CR3 triggers the Syk/calcineurin/NFATc pathway upon engagement by PGL-I-producing mycobacteria to rewire the innate response. rBCG::PGL-I targets the lectin domain of CR3 on the surface of DCs, PMNs, and MPs. Dectin-1 and CR3 cooperate to induce highly efficient entry of the bacilli. This triggers Syk for translocation of NFATc to the nucleus and initiates a transcriptional program to generate an NF-κB-independent mediator signature. This preferentially PGL-I-triggered pathway does not depend on MYD88 even though both cooperate to induce maximum levels of these mediators.

Text mining of the figure suggests these Homo sapiens genes: SYK, MYD88, CARD9, BCL10, MALT1, TNF, IL16
